MNXR132207: sucrose synthase

Reaction: sucrose (MNXM1104180) + 5-methyl-UDP (MNXM83408) = dTDP-alpha-D-glucose (MNXM1105949) + keto-D-fructose (MNXM1363863)
Not balanced or not checked.
Compounds:
- sucrose (MNXM1104180; chebi:17992), C12H22O11, charge 0, SMILES OC[C@H]1O[C@@](CO)(O[C@H]2O[C@H](CO)[C@@H](O)[C@H](O)[C@H]2O)[C@@H](O)[C@@H]1O
- 5-methyl-UDP (MNXM83408; chebi:61417), C10H13N2O12P2, charge -3, SMILES CC1=CN([C@@H]2O[C@H](COP(=O)([O-])OP(=O)([O-])[O-])[C@@H](O)[C@H]2O)C(=O)NC1=O
- dTDP-alpha-D-glucose (MNXM1105949; chebi:57477), C16H24N2O16P2, charge -2, SMILES CC1=CN([C@H]2C[C@H](O)[C@@H](COP(=O)([O-])OP(=O)([O-])O[C@H]3O[C@H](CO)[C@@H](O)[C@H](O)[C@H]3O)O2)C(=O)NC1=O
- keto-D-fructose (MNXM1363863; chebi:48095), C6H12O6, charge 0, SMILES O=C(CO)[C@@H](O)[C@H](O)[C@H](O)CO
EC numbers: 2.4.1.13 (sucrose synthase)

The same reaction in each source database:
- SABIO-RK 13652: Sucrose + TDP = D-Fructose + TDPglucose
